MNXR202344: reaction in the MetaNetX namespace

Reaction: reduced [NADH--hemoprotein reductase] + (5S)-hydroxy-(6E,8Z)-octadecadienoate + O2 = oxidized [NADH--hemoprotein reductase] + (5S,18)-dihydroxy-(6E,8Z)-octadecadienoate + H2O
Not balanced or not checked.

The same reaction in each source database:
- Rhea 75827: (5S)-hydroxy-(6E,8Z)-octadecadienoate + reduced [NADH--hemoprotein reductase] + O2 = (5S,18)-dihydroxy-(6E,8Z)-octadecadienoate + oxidized [NADH--hemoprotein reductase] + H2O + H(+)
